CFAP77 (Homo sapiens): relations recorded in Comparative Toxicogenomics Database

CFAP77 is affected by Aflatoxin B2 alpha [PMID 30157460]; N(alpha)-methyl-L-tryptophan [PMID 31054353]; aflatoxin B1 [PMID 30157460]; benzo[a]pyrene [PMID 27901495]; bisphenol A [PMID 31601247]; fulvestrant [PMID 31601247]; glycidyl methacrylate [PMID 36641056]; paracetamol [PMID 22230336, 33387578]; permethrin [PMID 37047231]; sodium arsenite [PMID 29319823]; valproic acid [PMID 29154799].